KCNB1-KCNG1 complex
Homo sapiens, CORUM

Kcnb1-Kcng1 heterotetramers shift the voltage dependence of inactivation toward hyperpolarization compared with Kcnb1 homotetramers (PMID: 9696692). Kv2.1 subunits are capable of forming both homomeric Kv2.1 channels and heteromeric Kv2.1/Kv6.x channels, whereas Kv6.x subunits cannot assemble as homomeric channels. Mutation of the critical histidine residue in the T1 domain of Kv2.1 prevented formation of Kv2.1/Kv6.x heteromeric channels but not homomeric assembly of Kv2.1. Thus, the restriction in combinatorial possibilities may be partially attributable to the complementary properties of the T1 domains of Kv2.1 and Kv6.x. However, since the introduction of the histidine at the corresponding position of Kv6.3 or Kv6.4 was not sufficient to permit homomeric assembly of these subunits, other subunit interaction domains may also play a role in determining subunit composition of Kv channels (PMID: 19074135).

Synonyms: Kv2.1-Kv6.1 complex
Functions: delayed rectifier potassium channel activity; potassium ion transmembrane transport
Cell line: Xenopus oocytes
Purification: two hybrid array
Reference: PMID 8980147

Subunits (2):
- KCNB1 (potassium voltage-gated channel subfamily B member 1): Potassium voltage-gated channel subfamily B member 1
- KCNG1 (potassium voltage-gated channel modifier subfamily G member 1): Voltage-gated potassium channel regulatory subunit KCNG1
